12-deshydroxyl okaramine E + 2-oxoglutarate + O2 = okaramine E + succinate + CO2
Rhea reaction RHEA:82707

Participants:
- 12-deshydroxyl okaramine E: CHEBI:232466; formula C32H32N4O3, charge 0; SMILES CC1C(C)(C)N2c3ccccc3[C@@]3(O)C[C@H]4C(=O)N5/C=C\C(C)(C)c6[nH]c7ccccc7c6/C=C\5C(=O)N4[C@@]123
- 2-oxoglutarate [2-oxoglutarate(2−)]: CHEBI:16810; formula C5H4O5, charge -2; SMILES O=C([O-])CCC(=O)C(=O)[O-]
- O2 [dioxygen]: CHEBI:15379; formula O2, charge 0; SMILES O=O
- okaramine E: CHEBI:232465; formula C32H32N4O4, charge 0; SMILES CC1(C)/C=C\N2C(=O)[C@@H]3C[C@]4(O)c5ccccc5N5C(C)(C)C(CO)[C@]54N3C(=O)/C2=C/c2c1[nH]c1ccccc21
- succinate [succinate(2−)]: CHEBI:30031; formula C4H4O4, charge -2; SMILES O=C([O-])CCC(=O)[O-]
- CO2 [carbon dioxide]: CHEBI:16526; formula CO2, charge 0; SMILES O=C=O
Reaction SMILES (left to right): CC1C(C)(C)N2C3=C(C=CC=C3)[C@@]3(O)C[C@H]4C(=O)N5/C=C\C(C)(C)C6=C(/C=C\5C(=O)N4[C@@]123)C1=C(C=CC=C1)N6.O=C([O-])CCC(=O)C(=O)[O-].O=O>>CC1(C)/C=C\N2C(=O)[C@@H]3C[C@]4(O)C5=C(C=CC=C5)N5C(C)(C)C(CO)[C@]54N3C(=O)/C2=C/C2=C1NC1=C2C=CC=C1.O=C([O-])CCC(=O)[O-].O=C=O
Status: approved, chemically balanced.

Enzymes curated in Swiss-Prot (1 proteins, 1 organisms):
- Penicillium ochrochloron: okaE, Iron/alpha-ketoglutarate-dependent dioxygenase okaE (A0A2Z5U507; physiological direction left-to-right; experimental; PMID:28631282)

Literature: PMID:28631282
